Type: protein
Organism: Homo sapiens

Targets:
1. [this protein] up-regulates Vesicle_transport (phenotype) (indirect). PMID 14973189
2. [this protein] up-regulates the quantity of AP-4 Adaptor complex (complex) by binding. PMID 23167973

Regulator: ARF1
Identifier: P84077
Protein name: ADP-ribosylation factor 1